Relations between molecules in a Homo sapiens pathway from INOH.
The pairs below are inferred automatically from reactions and complexes. Any citations are for those, not for the pair itself. Where INOH names a whole class, such as kinases, every member is listed, tested or not.

- Each of 2-Oxo-glutaric acid, L-ornithine, L-glutamic acid is consumed under control of OAT.
- L-glutamic 5-semialdehyde is consumed under control of OAT [PMID 9514741].
- Each of 2-Oxo-glutaric acid, L-ornithine is used to produce L-glutamic 5-semialdehyde, L-glutamic acid.
- Each of L-glutamic acid, L-glutamic 5-semialdehyde is used to produce 2-Oxo-glutaric acid, L-ornithine.
- OAT controls production of 2-Oxo-glutaric acid, L-glutamic acid, L-ornithine; L-glutamic 5-semialdehyde [PMID 9514741].
- 2-Oxo-glutaric acid reacts with L-ornithine.
- L-glutamic acid reacts with L-glutamic 5-semialdehyde.

Genes (1): OAT
Small molecules (4): 2-Oxo-glutaric acid; L-glutamic 5-semialdehyde; L-glutamic acid; L-ornithine

Pathway: 2-Oxo acid + L-Ornithine = L-Amino acid + L-Glutamate 5-semialdehyde ( Arginine and Proline metabolism )